salvage pathways of pyrimidine deoxyribonucleotides

Organism: Saccharomyces cerevisiae S288C
Source: YeastPathways SGD 22.5

Reaction steps:
1. H+ + H2O + 2'-deoxycytidine => 2'-deoxyuridine + ammonium (EC 3.5.4.5; CYTIDEAM-RXN)
   enzyme: 2'-deoxycytidine deaminase, encoded by CDD1 (YLR245C); evidence: experimental, PMID 10501935
2. 2'-deoxyuridine + phosphate => 2-deoxy-α-D-ribose 1-phosphate + uracil (EC 2.4.2.3, 2.4.2.2; URA-PHOSPH-RXN)
3. 2-deoxy-α-D-ribose 1-phosphate + thymine <=> phosphate + thymidine (EC 2.4.2.2, 2.4.2.4; THYM-PHOSPH-RXN)
4. thymidine + ATP => H+ + dTMP + ADP (EC 2.7.1.145, 2.7.1.21; THYKI-RXN)
5. 2'-deoxyuridine + ATP => H+ + dUMP + ADP (EC 2.7.1.145, 2.7.1.21; DURIDKI-RXN)
   follows step 1
6. 2'-deoxycytidine + ATP => dCMP + ADP + H+ (EC 2.7.1.74, 2.7.1.145; RXN-14093)
7. reaction without a stored equation (RXN3O-314)

Genes (3): CDD1, URH1, URK1

Identifier: YEAST-SALV-PYRMID-DNTP
Synonyms: dpyr; deoxypyrimidine nucleotide/nucleoside metabolism
Pathway class: Nucleoside and Nucleotide Biosynthesis
Linked pathways: dCMP -> de novo biosynthesis of pyrimidine deoxyribonucleotides; cytosine -> salvage pathways of pyrimidine ribonucleotides; dTMP -> de novo biosynthesis of pyrimidine deoxyribonucleotides; dUMP -> de novo biosynthesis of pyrimidine deoxyribonucleotides
Evidence: experimental
References: PMID 12111094, 10501935

Summary:
The deoxynucleotides required for DNA synthesis can either be made de novo, or they can be salvaged from endogenous degradation processes [PMID 10501935][PMID 2189783]. If the required substrates are available, the salvage pathways of pyrimidine deoxyribonucleotides are preferred over de novo synthesis pathways for pyrimidine biosynthesis [PMID 12111094]. As with many of the metabolic pathways of S. cerevisiae, the pathways for the salvage of pyrimidine deoxyribonucleotides are regulated by a variety of processes, including transcription regulation [PMID 11292850][PMID 12570998].

Saccharomyces cerevisiae contains three enzymes (Urk1p, Urh1p, and Cdd1p) that are able to salvage deoxycytidine in vitro [PMID 12111094]. However of these three enzymes, only Urk1p and Urh1p have been shown to metabolize deoxycytidine in vivo [PMID 12111094]. In vitro Cdd1p has been shown to deaminate deoxycytidine to form deoxyuridine, however the biological significance of this is doubtful [PMID 10501935][PMID 12111094]. Evidence that Cdd1p is not important for deoxypyrimidine salvage comes from the observation that fyc1 urh1 urk1 triple mutants are resistant to 5-fluorodeoxycytidine, indicating that these cells are not able to metabolize deoxycytidine [PMID 12111094]. Also deoxyuridine does not allow growth of ura- strains, indicating that deoxyuridine cannot be utilized as a sole source of pyrimidines in S. cerevisiae [PMID 12111094].
